MNXR143965: reaction in the MetaNetX namespace

Reaction: 3-[(1E,4R)-4-hydroxycyclohex-2-en-1-ylidene]pyruvate + a reduced two electron carrier + O2 = (3E)-3-[(1R,5R,6S)-5-hydroxy-7-oxabicyclo[4.1.0]heptan-2-ylidene]pyruvate + Acceptor + H2O
Not balanced or not checked.
Compounds:
- 3-[(1E,4R)-4-hydroxycyclohex-2-en-1-ylidene]pyruvate (MNXM162628; chebi:84355), C9H9O4, charge -1, SMILES O=C([O-])C(=O)/C=C1/C=C[C@H](O)CC1
- a reduced two electron carrier (MNXM36; metacycM:Donor-H2), H4*, charge 0, SMILES [H][*]([H])([H])[H]
- O2 (MNXM735438; chebi:15379), O2, charge 0, SMILES O=O
- (3E)-3-[(1R,5R,6S)-5-hydroxy-7-oxabicyclo[4.1.0]heptan-2-ylidene]pyruvate (MNXM722914; chebi:84356), C9H9O5, charge -1, SMILES O=C([O-])C(=O)/C=C1\CC[C@@H](O)[C@@H]2O[C@H]12
- Acceptor (MNXM8975; keggC:C00028)
- H2O (WATER; mnx:WATER), H2O, charge 0, SMILES [H]O[H]
EC numbers: 1.14.13

The same reaction in each source database:
- MetaCyc RXN-16299: 3-[(1E,4R)-4-hydroxycyclohex-2-en-1-ylidene]-2-oxopropanoate + dioxygen + a reduced two electron carrier => 3-[(2E,5R)-5-hydroxy-7-oxabicyclo[4.1.0]heptan-2-ylidene]-2-oxopropanoate + H2O + an oxidized electron carrier
- ModelSEED rxn44787: O2 + Donor-H2 + 3-[(1E,4R)-4-hydroxycyclohex-2-en-1-ylidene]-2-oxopropanoate = H2O + Acceptor + 3-[(2E,5R)-5-hydroxy-7-oxabicyclo[4.1.0]heptan-2-ylidene]-2-oxopropanoate
